Left side:
- D-xylose [D-xylopyranose]: CHEBI:53455; formula C5H10O5, charge 0; SMILES OC1OC[C@@H](O)[C@H](O)[C@H]1O
- O2 [dioxygen]: CHEBI:15379; formula O2, charge 0; SMILES O=O
Right side:
- D-xylono-1,5-lactone: CHEBI:15867; formula C5H8O5, charge 0; SMILES O=C1OC[C@@H](O)[C@H](O)[C@H]1O
- H2O2 [hydrogen peroxide]: CHEBI:16240; formula H2O2, charge 0; SMILES OO
Reaction SMILES (left to right): OC1OC[C@@H](O)[C@H](O)[C@H]1O.O=O>>O=C1OC[C@@H](O)[C@H](O)[C@H]1O.[H]OO[H]
Status: approved, chemically balanced.

Enzymes curated in Swiss-Prot (1 proteins, 1 organisms):
- Microdochium nivale (Pink snow mold) (Lanosa nivalis): MnCO, Carbohydrate oxidase (I1SB12; experimental; PMID:11179980)

Literature: PMID:11179980

These participants make up RHEA:59324: D-xylose + O2 = D-xylono-1,5-lactone + H2O2
Comment: Published in: Kulys, J., Tetianec, L. and Schneider, P. Specificity and kinetic parameters of recombinant Microdochium nivale carobhydrate oxidase. J. Mol. Catal. B (2001) 13: 95-101
